MNXR130757: reaction in the MetaNetX namespace

Reaction: SEPPVRR-NH2 (MNXM162994) + Succinyl-STYIKA (MNXM169164) = Succinyl-STYIKASEPPVRR-NH2 (MNXM169165) + H2O (WATER)
Not balanced or not checked.
EC numbers: 3.4.21

The same reaction in each source database:
- SABIO-RK 11743: H2O + Succinyl-STYIKASEPPVRR-NH2 = SEPPVRR-NH2 + Succinyl-STYIKA
